Curated chemical-gene interactions, Comparative Toxicogenomics Database
Organism: Oncorhynchus mykiss

Effects on cell and tissue processes:
- Chlorpyrifos inhibits the reaction [[[Water co-treated with Salts] results in increased negative regulation of thyroid hormone generation] which results in decreased secretion of the compound], in Serum (PMID 29304407)
- [[Water co-treated with Salts] results in increased negative regulation of thyroid hormone generation] which results in decreased secretion of the compound, in Serum (PMID 29304407)
- [beta-Naphthoflavone results in increased positive regulation of cellular glucuronidation] which results in increased glucuronidation of the compound, in Liver (PMID 39039701)
- [Chlorpyrifos affects regulation of response to salt stress] which results in increased secretion of the compound, in Serum (PMID 29304407)
- [beta-Naphthoflavone results in increased sulfation] which results in increased sulfation of the compound, in Liver (PMID 39039701)

Compound: Thyroxine (MeSH D013974)
